Curated chemical-gene interactions, Comparative Toxicogenomics Database
Organism: Homo sapiens

The compound results in decreased activity of protein:
- CYP3A4 (PMID 15860655)

Compound: azamulin (MeSH C489644)
